Enzymatic biosynthesis of 2-AG
Enzymatic Pathways That Regulate Endocannabinoid Signaling in the Nervous System. Kay Ahn, et al. Chem Rev. ;108(5):1687-1707. PMC3150828, F14

Enzymatic biosynthesis of 2-AG. Receptor-regulated endocannabinoid release (RER) and calcium-assisted RER (CaRER) employ a phospholipase C β (PLCβ)-dependent pathway to convert phospholipid precursors to diacylglycerol (DAG). The source of DAG for calcium-dependent endocannabinoid release (CaER) is currently unknown. Both pathways intersect with the formation of DAG, which is then converted to 2-AG precursors by diacylglycerol lipases (DAGL-α and -β).

Candidate Homo sapiens genes, from OCR of the figure and alias matching: IK, PLCG1, CS
